# Beta-lactoglobulin (gene LGB, UniProt P02754, BMDBP01961, locus 11q28)

Organism: Bos taurus
Type: enzyme
General function: Involved in retinol binding
Specific function: Primary component of whey, it binds retinol and is probably involved in the transport of that molecule.

## Associated metabolites
Vitamin A